Mutual polarization of macrophage M1-type and M2-type
Advancements in macrophage research for cardiovascular disease. Meiling Cao, et al. Front Physiol. 2025;16(NA). PMC12391810, F1

Mutual polarization of macrophage M1-type and M2-type. Traditionally, macrophages are classified into two subtypes: M1 and M2. These cells can dynamically switch between these states in response to specific conditions (such as microbial stimulation), and this process is known as macrophage polarization. This process is regulated by multiple factors. For instance, CSF-1 is a key factor promoting M2 polarization. CSF-1 can reduce the expression of M1-related markers by inhibiting the NF-κB pathway (the core pathway of pro-inflammatory signals). FFAS and hlAPPs can inhibit M1 polarization. EGF, TGF-β1, and Wnt can regulate the function of macrophages and promote M2 polarization, etc

Possible Homo sapiens genes, matched automatically to the figure's text: EGF, SMAD2, SMAD7, CTNNB1
